HOXA10 (homeobox A10)
Signalling relations curated in SPIKE. Organism: Homo sapiens.

Upstream: KMT2A activates (+) HOXA10. H3K4 methylation
Upstream: KMT2A regulates (effect not stated) HOXA10 by transcription regulation [Guenther 2005, PMID 15941828]
Downstream: HOXA10 activates (+) the regulation of IGFBP1 by FOXO1 by transcription regulation, acting on FOXO1 [van der Vos 2008, PMID 18391971]